Identification of Radiation-Induced miRNA Biomarkers Using the CGL1 Cell Model System
Identification of Radiation-Induced miRNA Biomarkers Using the CGL1 Cell Model System. Jayden Peterson, et al. Bioengineering (Basel). 2022 May;9(5):214. PMC9137836, F4

Id2’s role in reversing cell cycle arrest, illustrating the role of miR-758-5p in regulating Id2 and the consequence of upregulating Id2 via the activation of the MAPK signaling pathway. As part of the recovery process following radiation exposure, Id2 is expressed and binds to Rb. This interaction prevents binding to its other binding partner EF2, thus inducing cell proliferation []. The blue arrows in the figure represent pathway activation, whereas the red arrows illustrate pathway inhibition.
